IgE-binding protein
Organism: Homo sapiens
Source: UniProt keyword, keyword

Members (5):
1. FCER1A, FCER1G, FCER2, LGALS3, MS4A2